A biochemical reaction

## Equation
Testosterone + [Reduced NADPH---hemoprotein reductase] + Oxygen <=> 19-Hydroxytestosterone + [Oxidized NADPH---hemoprotein reductase] + H2O

## Compounds
* H2O (C00001, H2O)
* Oxygen (C00007, O2)
* Testosterone (C00535, C19H28O2)
* [Reduced NADPH---hemoprotein reductase] (C03024)
* [Oxidized NADPH---hemoprotein reductase] (C03161)
* 19-Hydroxytestosterone (C05294, C19H28O3)

## Substrate-product pairs
* Testosterone / 19-Hydroxytestosterone (RC00257)

## Pathways
* Steroid hormone biosynthesis (map00140)
* Metabolic pathways (map01100)

Name of this reaction: testosterone,NADPH---hemoprotein reductase:oxygen oxidoreductase (19-hydroxylating)
KEGG reaction R02501

## Enzymes
* aromatase (EC 1.14.14.14)

## Orthologs
* aromatase (CYP19A, K07434): human CYP19A1

## Comment
* aromatase, ARO
* three successive reactions (R02501+R04761+R03087)
* subsequently R04761

## Cross-references
* RHEA: 38182
